3-keto-C26-CoA (cpd16787) in ModelSEED biochemistry

Formed in:
- H+ + Malonyl-CoA + C24-CoA <=> CoA + CO2 + 3-keto-C26-CoA (rxn12906)
Consumed in:
- NADPH + H+ + 3-keto-C26-CoA <=> NADP + 3-hydroxy-C26-CoA (rxn13005)